4-diphenylacetoxy-1,1-dimethylpiperidinium
Homo sapiens, Comparative Toxicogenomics Database, MeSH C042375

Interactions in context:
- 4-diphenylacetoxy-1,1-dimethylpiperidinium inhibits the reaction [Carbachol results in increased expression of CD40 protein] (PMID 16879495)
- 4-diphenylacetoxy-1,1-dimethylpiperidinium inhibits the reaction [Scopolamine Derivatives binds to CHRM1 protein] (PMID 11306684)
- 4-diphenylacetoxy-1,1-dimethylpiperidinium inhibits the reaction [Scopolamine Derivatives binds to CHRM2 protein] (PMID 11306684)
- 4-diphenylacetoxy-1,1-dimethylpiperidinium inhibits the reaction [N-Methylscopolamine binds to CHRM3 protein] (PMID 9846649)
- 4-diphenylacetoxy-1,1-dimethylpiperidinium inhibits the reaction [Scopolamine Derivatives binds to CHRM3 protein] (PMID 11306684)
- 4-diphenylacetoxy-1,1-dimethylpiperidinium inhibits the reaction [N-Methylscopolamine binds to CHRM5 protein] (PMID 9846649)
- 4-diphenylacetoxy-1,1-dimethylpiperidinium inhibits the reaction [oxotremorine M results in increased expression of FOS mRNA] (PMID 11128034)

Effects on cell and tissue processes:
- 4-diphenylacetoxy-1,1-dimethylpiperidinium results in decreased leukocyte chemotaxis, in Neutrophils, Cells, Cultured (PMID 21352583)
